Mitochondrial pathway: Mitochondrial permeability transition pore
Species: Homo sapiens
Database: MitoCarta3.0 (Rath et al. 2021, PMID:33174596)
Parent terms: is a Calcium homeostasis

Members (7):
- PPIF (peptidylprolyl isomerase F): (matrix)
- VDAC3 (voltage dependent anion channel 3): (outer membrane)
- SLC25A31 (solute carrier family 25 member 31): (inner membrane)
- SLC25A6 (solute carrier family 25 member 6): (inner membrane)
- SLC25A5 (solute carrier family 25 member 5): (inner membrane)
- SLC25A4 (solute carrier family 25 member 4): (inner membrane)
- VDAC1 (voltage dependent anion channel 1): (outer membrane)
